Reaction: protein-Npi-phospho-L-histidine:cellobiose 6'-O-phosphotransferase
KEGG reaction R11172

## Equation
Protein N(pi)-phospho-L-histidine + Cellobiose <=> Protein histidine + 6-Phospho-beta-D-glucosyl-(1,4)-D-glucose

## Compounds
Cellobiose (C00185, C12H22O11)
Protein histidine (C00615, C7H8N4O2R2)
Protein N(pi)-phospho-L-histidine (C04261, C7H9N4O5PR2)
6-Phospho-beta-D-glucosyl-(1,4)-D-glucose (C04534, C12H23O14P)

## Substrate-product pairs
Cellobiose / 6-Phospho-beta-D-glucosyl-(1,4)-D-glucose (RC00017)
Protein histidine / Protein N(pi)-phospho-L-histidine (RC03206)

## Pathways
Starch and sucrose metabolism (map00500)

## Enzymes
protein-Npi-phosphohistidine---cellobiose phosphotransferase (EC 2.7.1.205)

## Orthologs
cellobiose PTS system EIIA component (celC, chbA, K02759): E. coli chbA
cellobiose PTS system EIIB component (celA, chbB, K02760): E. coli chbB
cellobiose PTS system EIIC component (celB, chbC, K02761): E. coli chbC

## Cross-references
RHEA: 49295
